Recruitment of repair and signaling proteins to double-strand breaks
Signed pathway graph from Reactome. Organism: Homo sapiens.

- ATM associated with DNA double-strand break ends is a complex of UniProt:Q13315 ATM, MDC1/NFBD1:gamma-H2AX complex
- gamma H2AX:MDC1/NFBD1 complex at site of DNA double-strand break is a complex of H2AFX, gamma H2AX-coated DNA double-strand break ends, MDC1
- 53BP1:H2AX complex at site of double-strand break is a complex of gamma H2AX:MDC1/NFBD1 complex at site of DNA double-strand break, TP53BP1
- BRCA1:53BP1 complex at site of DNA double-strand break is a complex of MDC1, 53BP1:H2AX complex at site of double-strand break, BRCA1

Genes (5): ATM, BRCA1, H2AX, MDC1, TP53BP1